Altered Cholesterol Homeostasis in Huntington’s Disease
Altered Cholesterol Homeostasis in Huntington’s Disease. Radhia Kacher, et al. Front Aging Neurosci. 2022;14:797220. PMC9063567, F1

Cholesterol metabolism. Cholesterol synthesis involves a complex chain of enzymatic reaction, from acetyl-CoA to the melanovate pathway that then divides into two possible pathways: the Bloch and Kandutch-Russel. The main product of cholesterol hydroxylation in the brain is the 24S-hydroxycholesterol, it can also be hydroxylated into 27-hydroxycholesterol and 25-hydroxycholesterol to a lesser extent. ACL, ATP citrate lyase; TCA, tricarboxylic acid cycle; CH25H, Cholesterol 25 hydroxylase; CYP51, lanosterol 14 alpha-demethylase; DHCR7, 7-dehydrocholesterol reductase; DHCR24, 24-dehydrocholesterol reductase; CY46A1, cholesterol 24-hydroxylase. Created with BioRender.com.

Automatic matches of the figure's words to Homo sapiens gene names (unchecked): CH25H, DHCR24, CYP46A1, DHCR7, CYP27A1
